LTA synthesis, models for the cross-membrane d-alanine modification process and examples of WTA and complex SCWP synthesis pathways
Modifications of cell wall polymers in Gram-positive bacteria by multi-component transmembrane glycosylation systems. Jeanine Rismondo, et al. Curr Opin Microbiol. 2021 Apr;60:24-33. PMC8035078, Figure 1

Schematic representation of LTA synthesis, models for the cross-membrane d-alanine modification process and examples of WTA and complex SCWP synthesis pathways. (a) Glycolipid anchor and type I poly-glycerolphosphate LTA synthesis in S. aureus. The glycolipid Glc2-DAG is produced by YpfP using UDP-glucose as substrate and flipped to the outer leaflet of the membrane by LtaA. The GroP polymer is produced by LtaS-type enzymes on the outside of the cell. (b) Current models for the cross-membrane d-alanine modification process of LTA. An alanine is attached by DltA to the phosphopantetheine prosthetic group of the carrier protein DltC. DltC binds to DltB, which is thought to transfer the d-alanine onto either a lipid carrier (left side) or directly onto DltD (right side), which then transfers it onto the LTA polymer. (c) RboP WTA synthesis in S. aureus. The RboP WTA polymer is synthesized in the cytoplasm, modified intracellularly by the glycosyltransferases TarM, TarS and/or TarP, exported and attached to the peptidoglycan layer. (d) RboP WTA synthesis in L. monocytogenes serotype 1/2a strains. Similar to S. aureus, the RboP WTA polymer in L. monocytogenes serotype 1/2a strains is polymerized intracellularly, but then thought to be exported and glycosylated extracellularly using a multi-component transmembrane glycosylation system. (e) Rhamnose cell wall polysaccharide (RhaCWP) synthesis and glycosylation in S. pyogenes. The cell wall polymer is produced in the cytoplasm, exported and glycosylated extracellularly using a multi-component transmembrane glycosylation system. (f) Complex SCWP synthesis and glycosylation in B. anthracis. The polymer is thought to be produced using a Wzx/Wzy-enzyme translocation and polymerization pathway. Small polymer subunits are produced intracellularly, partially glycosylated intracellularly, transported across the membrane and further glycosylated via a multi-component transmembrane glycosylation system, before polymerization and attachment to the peptidoglycan layer.

Candidate Homo sapiens genes, from OCR of the figure and alias matching: LTA, GTS, GAL
